Thiamine diphosphate biosynthesis in Streptococcus pyogenes serotype M18 (strain MGAS8232)

Class: Cofactor biosynthesis

Member: Probable tRNA sulfurtransferase, gene thiI (spyM18_0879), UniProt Q8P1G9, EC 2.8.1.4
  [ThiI sulfur-carrier protein]-S-sulfanyl-L-cysteine + a uridine in tRNA + 2 reduced [2Fe-2S]-[ferredoxin] + ATP + H(+) = [ThiI sulfur-carrier protein]-L-cysteine + a 4-thiouridine in tRNA + 2 oxidized [2Fe-2S]-[ferredoxin] + AMP + diphosphate [RHEA:24176]
  [ThiS sulfur-carrier protein]-C-terminal Gly-Gly-AMP + S-sulfanyl-L-cysteinyl-[cysteine desulfurase] + AH2 = [ThiS sulfur-carrier protein]-C-terminal-Gly-aminoethanethioate + L-cysteinyl-[cysteine desulfurase] + A + AMP + 2 H(+) [RHEA:43340]
  Location: Cytoplasm
  Function: Catalyzes the ATP-dependent transfer of a sulfur to tRNA to produce 4-thiouridine in position 8 of tRNAs, which functions as a near-UV photosensor. Also catalyzes the transfer of sulfur to the sulfur carrier protein ThiS, forming ThiS-thiocarboxylate. This is a step in the synthesis of thiazole, in the thiamine biosynthesis pathway. The sulfur is donated as persulfide by IscS.
  Evidence for the pathway: by sequence model
